Melibiose operon regulatory protein (melR, b4118, UniProt P0ACH8)

Organism: Escherichia coli K-12 MG1655
General function: transcription, DNA-templated
Specific function: Transcription activator for the expression of the melAB operon. MelR binds at two sites located upstream of the melAB transcription site.

Gene Ontology:
Function: DNA binding; regulation of transcription, DNA-templated; sequence-specific DNA binding; sequence-specific DNA binding transcription factor activity; transcription, DNA-templated